# PPP3CA+PPP3R1
Organism: Homo sapiens
Identifier: complex of P63098_Q08209

Regulation collected from pathway and interaction resources:
1. CALM1 (Calmodulin-1) activates PPP3CA+PPP3R1 [SIGNOR; PMID 11796223]
2. CALM2 (Calmodulin-2) activates PPP3CA+PPP3R1 [SIGNOR; PMID 11796223]
3. CALM3 (Calmodulin-3) activates PPP3CA+PPP3R1 [SIGNOR; PMID 11796223]
4. RCAN1 (Calcipressin-1) inhibits PPP3CA+PPP3R1 [SIGNOR; PMID 12554096]

Intercellular roles and location: intracellular, plasma membrane